VAC7, Vac7p (Saccharomyces cerevisiae S288c)
============================================

Lipid-related gene in the LIPID MAPS Proteome Database (LMP006875). Gene ID 855673. UniProt P53950.

Synonyms: -
GO process: positive regulation of kinase activity (IGI); positive regulation of phosphatidylinositol biosynthetic process (IGI)
GO component: PAS complex (IDA); fungal-type vacuole membrane (IDA); integral component of membrane (IDA); vacuolar membrane (IDA)
Domains: Vac7